Regulon: PckR regulon
Organism: Sinorhizobium meliloti 1021
Source: RegPrecise 3
Regulator type: Transcription factor
Regulation mode: repressor
Size: 22 genes in 11 operons
Method: comparative genomics reconstruction; positions are relative to the first gene's start codon
Biological process: Central carbohydrate metabolism
Regulator family: LacI
Regulator locus tag: SMc02975
Regulog: PckR - Rhizobiales

Regulated operons:
Operon zwf-pgl-edd
  Site: ATTTTAAATCGATTAGATTA at -55 (score 5.5)
  zwf (SMc03070): Glucose-6-phosphate 1-dehydrogenase (EC 1.1.1.49)
  pgl (SMc03069): 6-phosphogluconolactonase (EC 3.1.1.31), eukaryotic type
  edd (SMc03068): Phosphogluconate dehydratase (EC 4.2.1.12)
Operon COG5480-pykA
  Site: GATTATAATCGATTAGAGTT at -129 (score 4.7)
  COG5480 (SMc04006): Predicted integral membrane protein
  pykA (SMc04005): Pyruvate kinase (EC 2.7.1.40)
Operon COG3931-COG3492
  Site: AACTCTAATCGATTATAATC at -120 (score 4.7)
  COG3931 (SMc04007): Predicted N-formylglutamate amidohydrolase
  COG3492 (SMc04008): hypothetical protein
Operon pckR-hpr
  Site: TAATTTAAACAGTTTAAAGG at -59 (score 4.2)
  pckR (SMc02975): Transcriptional regulator of phosphoenolpyruvate carboxykinase, LacI family
  hpr (SMc04462): Glyoxylate reductase (EC 1.1.1.79) / Hydroxypyruvate reductase (EC 1.1.1.81)
Operon sdhC-sdhD-sdhA-sdhB
  Site: CCGTCAAATCGATTAAATTG at -160 (score 5)
  sdhC (SMc02463): Succinate dehydrogenase cytochrome b-556 subunit
  sdhD (SMc02464): Succinate dehydrogenase hydrophobic membrane anchor protein
  sdhA (SMc02465): Succinate dehydrogenase flavoprotein subunit (EC 1.3.99.1)
  sdhB (SMc02466): Succinate dehydrogenase iron-sulfur protein (EC 1.3.99.1)
Operon mgsA-glk
  Site: CCTTCAAATCGATTTAAACG at -86 (score 5.3)
  mgsA (SMc02834): Methylglyoxal synthase (EC 4.2.3.3)
  glk (SMc02835): Glucokinase (EC 2.7.1.2)
Operon eda
  Site: TTATTCAATCGTTTTAAAAG at -30 (score 5.4)
  eda (SMc03153): 2-dehydro-3-deoxyphosphogluconate aldolase (EC 4.1.2.14) / 4-Hydroxy-2-oxoglutarate aldolase (EC 4.1.3.16)
Operon mdh-sucC-sucD
  Site: CGATCTAACCGATTGAAATT at -140 (score 5)
  mdh (SMc02479): Malate dehydrogenase (EC 1.1.1.37)
  sucC (SMc02480): Succinyl-CoA ligase [ADP-forming] beta chain (EC 6.2.1.5)
  sucD (SMc02481): Succinyl-CoA ligase [ADP-forming] alpha chain (EC 6.2.1.5)
Operon pckA
  Sites: CGATTCAACCGATTAAAAAA at -157 (score 5.1); TCTTTAAATCGATTAATATA at -127 (score 5.3)
  pckA (SMc02562): Phosphoenolpyruvate carboxykinase (EC 4.1.1.49)
Operon SMc02495
  Site: CGAATAAATCGGTTGAATCA at -203 (score 4.7)
  SMc02495: Transaldolase (EC 2.2.1.2)
Operon fba
  Sites: CTTTTCAAACGATTAAAATT at -181 (score 5.5); TATTTAAATCGTTTTAGCCC at -162 (score 4.9)
  fba (SMc03983): Fructose-bisphosphate aldolase class I (EC 4.1.2.13)
